Type: protein
Organism: Homo sapiens

Curated causal relations that act on it:
NUMA1 (Nuclear mitotic apparatus protein 1) up-regulates [this protein] by binding.
  Evidence (PMID 11956313; Homo sapiens): Direct binding of numa to tubulin is mediated by a novel sequence motif in the tail domain that bundles and stabilizes microtubules.

Regulated entity: TUBB4B
Identifier: P68371
Protein name: Tubulin beta-4B chain